Relations of Homo sapiens LATS1 in HumanCyc, through Pathway Commons
The pairs below are inferred automatically from reactions and complexes. Any citations are for those, not for the pair itself.

LATS1 catalyses a step that follows the step catalysed by OGA [PMID 11788610].